Curated chemical-gene interactions, Comparative Toxicogenomics Database
Organism: Danio rerio

The compound results in increased expression of mRNA:
- cyp19a1b, vtg1 (PMID 27492224)

Effects on cell and tissue processes:
- the compound results in increased chemosensory behavior (PMID 29499247)
- the compound results in decreased embryonic morphogenesis, in Embryo, Nonmammalian (PMID 27492224)
- the compound results in increased positive regulation of locomotion involved in locomotory behavior (PMID 29499247)

Compound: formononetin (MeSH C007768)
